MNXR181641: alcohol dehydrogenase [NAD(P)+]

Reaction: NADH (MNXM10) + (6E)-8-oxogeranial (MNXM1790) = (E)-isoeugenol (MNXM1368861) + NAD(+) (MNXM8)
Not balanced or not checked.
Compounds:
- NADH (MNXM10; chebi:57945), C21H27N7O14P2, charge -2, SMILES NC(=O)C1=CN([C@@H]2O[C@H](COP(=O)([O-])OP(=O)([O-])OC[C@H]3O[C@@H](N4C=NC5=C4N=CN=C5N)[C@H](O)[C@@H]3O)[C@@H](O)[C@H]2O)C=CC1
- (6E)-8-oxogeranial (MNXM1790; chebi:64239), C10H14O2, charge 0, SMILES C/C(C=O)=C\CC/C(C)=C/C=O
- (E)-isoeugenol (MNXM1368861; chebi:50545), C10H12O2, charge 0, SMILES C/C=C/C1=CC=C(O)C(OC)=C1
- NAD(+) (MNXM8; chebi:57540), C21H26N7O14P2, charge -1, SMILES NC(=O)C1=CC=C[N+]([C@@H]2O[C@H](COP(=O)([O-])OP(=O)([O-])OC[C@H]3O[C@@H](N4C=NC5=C4N=CN=C5N)[C@H](O)[C@@H]3O)[C@@H](O)[C@H]2O)=C1
EC numbers: 1.1.1.71 (alcohol dehydrogenase [NAD(P)(+)])

The same reaction in each source database:
- ModelSEED rxn36319 (alcohol dehydrogenase [NAD(P)+]; ALCOHOL-DEHYDROGENASE-NADP+-RXN.c.metaexp.CPD-9978_ISOEUGENOL_NAD_NADH; alcohol dehydrogenase [NAD(P)]; alcohol:NAD(P)+ oxidoreductase; aldehyde reductase (NADPH/NADH); retinal reductase): NAD + 3 H+ + Isoeugenol = NADH + 8-Oxogeranial
